Pathway figure: Diverse reactions catalyzed by cytochrome P450 and biosynthesis of steroid hormone
Paper: Diverse reactions catalyzed by cytochrome P450 and biosynthesis of steroid hormone. Keisuke Fujiyama, et al. Biophys Physicobiol. 2022;19:e190021. PMC9260165, F5

Caption: Mechanisms of C–C bond formation by P450s. (a) Proposed radical coupling mechanism of flaviolin by CYP158A2 []. The crystal structure of CYP158A2 in the complex with flaviolin indicates that the enzyme can accommodate two flaviolin molecules in the substrate-binding site, resulting in the radical coupling mechanism. (b) P450 StaP (CYP245A1) catalyzes an unusual C–C coupling reaction between the two indole rings of chromopyrrolic acid in the staurosporine biosynthetic pathway. Arrows shown in magenta represent proton or hydrogen atom transfer [–].
